Identification of core regulatory genes and construction of partial correlation interaction networks related to taurine metabolism pathways
MS4A1-PTGS2 axis induces taurine metabolic reprogramming to exacerbate abdominal aortic aneurysm progression. Xuejun Sun, et al. Int J Med Sci. 2024;21(11). PMC11373551, F8

Identification of core regulatory genes and construction of partial correlation interaction networks related to taurine metabolism pathways. 8A shows the partial correlation interaction network related to taurine metabolism pathways associated with core gene expression in the vascular adventitia. 8B analyzes the interactions between the core regulatory gene PTGS2 and its upstream and downstream genes in the vascular adventitia. 8C displays the partial correlation interaction network related to taurine metabolism pathways associated with core gene expression in the vascular media. 8D analyzes the interactions between the core regulatory gene MS4A1 and its upstream and downstream genes in the vascular adventitia

Possible Homo sapiens genes, matched automatically to the figure's text: CXCL1, CCL4, CD74, PTGS2, DROSHA, APC, ZFP36, APP, MS4A1, LCK, CREB3, IGHM, CD40, FYN, IGHD
